Reaction: (9E)-tetradecenoic acid (MNXM1364443) + sn-glycerol 3-phosphate (MNXM66) = 2-tetradec-7-enoyl-sn-glycerol 3-phosphate (MNXM5490) + H2O (WATER)
Not balanced or not checked.
Compounds:
- (9E)-tetradecenoic acid (MNXM1364443; chebi:131381), C14H26O2, charge 0, SMILES CCCC/C=C/CCCCCCCC(=O)O
- sn-glycerol 3-phosphate (MNXM66; chebi:57597), C3H7O6P, charge -2, SMILES O=P([O-])([O-])OC[C@H](O)CO
- 2-tetradec-7-enoyl-sn-glycerol 3-phosphate (MNXM5490; biggM:2tdec7eg3p)
- H2O (WATER; mnx:WATER), H2O, charge 0, SMILES [H]O[H]

The same reaction in each source database:
- BiGG: Glycerol 3-phosphate + 2 H+ + Tetradecenoate (n-C14:1) = 2-tetradec-7-enoyl-sn-glycerol 3-phosphate + H2O H2O

Names: Lysophospholipase L2 (2-acylglycerophosphotidate, n-C14:1); lysophospholipase
EC numbers: 3.1.1.5 (lysophospholipase)
Source identifiers: BiGG LPLIPAL2A141
MetaNetX MNXR101164
